Pathway figure: LncRNAs involved in regulating the RIG-I signaling pathway
Paper: The lncRNAs involved in regulating the RIG-I signaling pathway. Jing Liu, et al. Front Cell Infect Microbiol. 2022;12:1041682. PMC9682092, F1
Possible Homo sapiens genes, matched automatically to the figure's text: CTD, TRIM25, MAVS, TRAF3, TBK1, IRF3, IRF7
Possible Mus musculus genes, matched automatically to the figure's text: Trim25, Mavs, Traf3, Tbk1, Irf3, Irf7

Caption: Model of RIG-I structure and signaling pathway. (A) The structure of RIG-I in non-infected cells. (B) RIG-I signaling pathway. During RNA virus infection, RIG-I recognizes RNA molecules and undergoes conformational changes that expose and multimerize its CARDs, which allows homotypic CARD–CARD interactions with MAVS. MAVS is anchored into mitochondria and relays the signal to TBK1 and IKK. These in turn activate IRF3 and IRF7, which together with the transcription factor NF-κB induce expression of type I IFNs and inflammatory cytokines.
